benzaldehyde
Oryctolagus cuniculus, Comparative Toxicogenomics Database, MeSH C032175

Interactions in context:
- benzaldehyde inhibits the reaction [Zinc binds to MT2 protein] (PMID 16930132)
